Schematic overview of insulin signaling and glucose utilization pathways in the brain
Metabolic Dysregulation Contributes to the Progression of Alzheimer’s Disease. Xu Yan, et al. Front Neurosci. 2020;14:530219. PMC7674854, F1

A schematic overview of insulin signaling and glucose utilization pathways in the brain. Glucose enters the cell through the synergistic action of a variety of GLUTs and is further catalyzed by different enzymes. However, the most important factor regulating glucose transport is insulin and its receptors. Insulin promotes the activation of IR through autophosphorylation of specific tyrosine residues, which can bind to IRS-1/2 and activate it, thereby regulating the cascade of energy metabolism signals, such as the PI3K-Akt-mTOR signal pathway. In the brains of early AD patients with MCI, alterations in the gene expression profiles will lead to increased insulin consumption. The symptoms of cerebral diabetes, such as decreased glucose metabolism and energy exhaustion, have been found in MCI samples. The decrease in glucose metabolism may aggravate the impairment of cognitive function. Furthermore, the brain in the early stage of AD under diabetic conditions can aggravate the symptoms of peripheral diabetes. The biochemical diagram of the changes in normal intracellular glucose catabolism and ATP synthesis includes the glycolysis pathway that initially occurs in the cytoplasm, the TCA cycle and OXPHOS pathway that occurs in the mitochondria, and the PPP, which provides raw materials for biosynthesis and regulates redox. Changes in these biological processes in the AD brain are shown by the following symbols: (+), increased expression; (–), decreased expression. The structural and functional disorders of mitochondria eventually lead to decreased ATP production, increased ROS production, and the occurrence of oxidative stress. Moreover, further mitochondrial damage will also lead to a vicious cycle that aggravates neurodegeneration. GLUT, glucose transporter; G6PD, glucose 6-phosphate dehydrogenase; F6BP, Fructose 6-bisphosphate; PFK1, phosphofructokinase 1; PGK, phosphoglycerate kinase; LDH, lactate dehydrogenase; PK, pyruvate kinase; MPC, mitochondrial pyruvate carrier; ETC, electron transport chain; PDH, pyruvate dehydrogenase; OXPHOS, oxidative phosphorylation; TCA, tricarboxylic acid; IMM, inner mitochondrial membrane; OMM, outer mitochondrial membrane; NADP+, nicotinamide adenine dinucleotide phosphate; GR, glutathione reductase; NOX, NADPH-oxidase; GSH, glutathione; GSSG, glutathione; O2-, superoxide anion. (+): indicates an increase in expression, (–): indicates a decrease in expression.

Possible Homo sapiens genes, matched automatically to the figure's text: IRS1, MTOR, G6PD, GPI
